Organism: Homo sapiens

Receptors in cell-cell communication lists:
- PPARG (Peroxisome proliferator-activated receptor gamma): listed by MetaLinksDB; metabolite binding; score 800

Ligand: Pelargonic acid